Pathway: tetrahydrofolate biosynthesis
Organism: Klebsiella aerogenes (Enterobacter aerogenes)

Class: Cofactor biosynthesis

Sub-pathway: 4-aminobenzoate from chorismate
Step 1 of 2: Aminodeoxychorismate synthase component 2, gene pabA, UniProt P06194, EC 2.6.1.85
  chorismate + L-glutamine = 4-amino-4-deoxychorismate + L-glutamate [RHEA:11672]
  Function: Part of a heterodimeric complex that catalyzes the two-step biosynthesis of 4-amino-4-deoxychorismate (ADC), a precursor of p-aminobenzoate (PABA) and tetrahydrofolate. In the first step, a glutamine amidotransferase (PabA) generates ammonia as a substrate that, along with chorismate, is used in the second step, catalyzed by aminodeoxychorismate synthase (PabB) to produce ADC. PabA converts glutamine into glutamate only in the presence of stoichiometric amounts of PabB (By similarity).
Step 1 of 2: Aminodeoxychorismate synthase component 1, gene pabB, UniProt P12679, EC 2.6.1.85
  chorismate + L-glutamine = 4-amino-4-deoxychorismate + L-glutamate [RHEA:11672]
  Cofactors: Mg(2+)

Sub-pathway: 5,6,7,8-tetrahydrofolate from 7,8-dihydrofolate
Step 1 of 1: Dihydrofolate reductase, gene folA, UniProt P31074, EC 1.5.1.3
  (6S)-5,6,7,8-tetrahydrofolate + NADP(+) = 7,8-dihydrofolate + NADPH + H(+) [RHEA:15009]
